Malonyl-CoA biosynthesis in Chlamydia trachomatis serovar L2b (strain UCH-1/proctitis)

Class: Lipid metabolism

Sub-pathway: malonyl-CoA from acetyl-CoA
Step 1 of 1: Acetyl-coenzyme A carboxylase carboxyl transferase subunit alpha, gene accA (CTLon_0513), UniProt B0BBP6, EC 2.1.3.15
  N(6)-carboxybiotinyl-L-lysyl-[protein] + acetyl-CoA = N(6)-biotinyl-L-lysyl-[protein] + malonyl-CoA [RHEA:54728]
  Location: Cytoplasm
  Function: Component of the acetyl coenzyme A carboxylase (ACC) complex. First, biotin carboxylase catalyzes the carboxylation of biotin on its carrier protein (BCCP) and then the CO(2) group is transferred by the carboxyltransferase to acetyl-CoA to form malonyl-CoA.
  Evidence for the pathway: by sequence model
